E3 ubiquitin ligase: Dtl (denticleless E3 ubiquitin protein ligase)
Species: Mus musculus
Database: UbiBrowser, known E3 ligase substrates
Description: E3 family: DWD

Substrates (1):
- Cry1 (cryptochrome circadian regulator 1): CUL4-DDB1-CDT2 E3 Ligase Regulates the Molecular Clock Activity by Promoting Ubiquitination-Dependent Degradation of the Mammalian CRY1.; PMID 26431207
